Enzyme: glucosamine-phosphate N-acetyltransferase
EC 2.3.1.4
Class: Transferases > Acyltransferases > Transferring groups other than aminoacyl groups
Systematic name: acetyl-CoA:D-glucosamine-6-phosphate N-acetyltransferase
Also called: phosphoglucosamine transacetylase; phosphoglucosamine acetylase; glucosamine-6-phosphate acetylase; D-glucosamine-6-P N-acetyltransferase; aminodeoxyglucosephosphate acetyltransferase; glucosamine 6-phosphate acetylase; glucosamine 6-phosphate N-acetyltransferase; N-acetylglucosamine-6-phosphate synthase; phosphoglucosamine N-acetylase; glucosamine-6-phosphate N-acetyltransferase

Reaction:
  acetyl-CoA + D-glucosamine 6-phosphate = CoA + N-acetyl-D-glucosamine 6-phosphate

Reactions in KEGG:
  Acetyl-CoA + D-Glucosamine 6-phosphate <=> CoA + N-Acetyl-D-glucosamine 6-phosphate (R02058)

Substrates:
  acetyl-CoA; D-glucosamine 6-phosphate

Products:
  CoA; N-acetyl-D-glucosamine 6-phosphate

Pathways:
  Amino sugar and nucleotide sugar metabolism (map00520)
  Metabolic pathways (map01100)

Orthologs:
  glucosamine-phosphate N-acetyltransferase (GNPNAT1, GNA1, K00621): human GNPNAT1; budding yeast GNA1; Arabidopsis GNA1

History:
  EC 2.3.1.4 created 1961, modified 2002

References:
  Davidson EA. Glucosamine 6-phosphate N-acetylase. Methods Enzymol 9:704-707 (1966)
  DAVIDSON EA et al. Glucosamine metabolism.  II.  Studies on glucosamine 6-phosphate N-acetylase. J Biol Chem 226:125-33 (1957) PMID:13428743
  PATTABIRAMAN TN and BACHHAWAT BK. Purification of glucosamine-6-phosphate N-acetylase from sheep brain. Biochim Biophys Acta 59:681-9 (1962) PMID:14484387
  Boehmelt G et al. Cloning and characterization of the murine glucosamine-6-phosphate acetyltransferase EMeg32. Differential expression and intracellular membrane association. J Biol Chem 275:12821-32 (2000) PMID:10777580
